Olfr1097 (MGI:MGI:3030931)
Organism: Mus musculus
Type: Gene Ontology causal activity model

Annotated activities:
- Or8h7 acts causally upstream of or within sensory perception of smell [sequence alignment: PMID 14611657]
- Or8h7 acts causally upstream of or within G protein-coupled receptor signaling pathway [sequence alignment: PMID 14611657]
- Or8h7 has olfactory receptor activity [sequence alignment: PMID 14611657]
Other statements:
- Or8h7 (located in membrane) [sequence alignment: PMID 14611657]